Curated chemical-gene interactions, Comparative Toxicogenomics Database
Organism: Homo sapiens

The compound results in increased expression of mRNA:
- CTSD, MYC, PGR, TFF1 (PMID 19654927)

The compound results in increased activity of protein:
- ESR1 (PMID 19654927)

Interactions in context:
- Fulvestrant inhibits the reaction [the compound results in increased expression of CTSD mRNA] (PMID 19654927)
- Fulvestrant inhibits the reaction [the compound results in increased activity of ESR1 protein] (PMID 19654927)
- Fulvestrant inhibits the reaction [the compound results in increased expression of MYC mRNA] (PMID 19654927)
- Fulvestrant inhibits the reaction [the compound results in increased expression of PGR mRNA] (PMID 19654927)
- Fulvestrant inhibits the reaction [the compound results in increased expression of TFF1 mRNA] (PMID 19654927)

Compound: 1,7-diphenyl-5-heptene-3-one (MeSH C557531)
